Organism: Desulfovibrionales
Source: RegPrecise 3
Regulator type: Transcription factor
Genomes: Desulfovibrio desulfuricans G20 (10 genes); Desulfomicrobium baculatum DSM 4028 (15 genes)
Most common sites: GGTTGTCTAGATAACT, AGTTATCTAGACAACC, ATTTGTATAGACATCT, AGATGTCTATACAAAT, AGTTGTCTAGACCACT

Regulated gene orthologs, most conserved first:
- phnF (Transcriptional regulator for phosphonate utilization, GntR family): 2 of 2 genomes (Dde_3327, Dbac_0812)
- phnG (Methylphosphonate degradation complex, carbon-phosphorus lyase subunit PhnG): 2 of 2 genomes (Dde_3328, Dbac_0813)
- phnH (Methylphosphonate degradation complex, carbon-phosphorus lyase subunit PhnH): 2 of 2 genomes (Dde_3329, Dbac_0814)
- phnI (Methylphosphonate degradation complex, carbon-phosphorus lyase subunit PhnI): 2 of 2 genomes (Dde_3330, Dbac_0815)
- phnJ (Methylphosphonate degradation complex, carbon-phosphorus lyase subunit PhnJ): 2 of 2 genomes (Dde_3331, Dbac_0816)
- phnK (Methylphosphonate degradation complex, carbon-phosphorus lyase subunit PhnK): 2 of 2 genomes (Dde_3332, Dbac_0817)
- phnL (Methylphosphonate degradation complex, carbon-phosphorus lyase subunit PhnL): 2 of 2 genomes (Dde_3333, Dbac_0818)
- phnM (Alpha-D-ribose-1-methylphosphonate-5-triphosphate hydrolase): 2 of 2 genomes (Dde_3334, Dbac_0819)
- rcsF (Protein RcsF involved in phosphonates utilization): 2 of 2 genomes (Dde_3335, Dbac_0825)
- phnN (Ribose 1,5-bisphosphokinase activity (phosphoribosyl diphosphate forming)): 2 of 2 genomes (Dde_3336, Dbac_0820)
- phnC (Phosphonate ABC transporter ATP-binding protein (TC 3.A.1.9.1)): 1 of 2 genomes (Dbac_0829)
- phnD (Phosphonate ABC transporter phosphate-binding periplasmic component (TC 3.A.1.9.1)): 1 of 2 genomes (Dbac_0828)
- phnE (Phosphonate ABC transporter permease protein phnE (TC 3.A.1.9.1)): 1 of 2 genomes (Dbac_0827)

Regulog: PhnF - Desulfovibrionales
Biological process: Phosphonate utilization
Regulator family: GntR/Others
